Text mining of the figure suggests these Homo sapiens genes: TYR, PDGFB

Caption: Metabolic pathway coverage: glycolysis/gluconeogenesis. Component enzymes of the glycolysis/gluconeogenesis pathways predicted to be present in Toxoplasma from genome analysis are colored. Virtually every component of the glycolysis/gluconeogenesis pathway predicted for Toxoplasma was identified as being expressed in tachyzoites by proteomic analysis. Green and blue indicate genes for which expression has been confirmed in tachyzoites in this study by mass spectrometric data; blue also signifies genes for which post-translational modification is likely as indicated by the evidence from two-dimensional gels. Red indicates genes for which expression of predicted components has not been confirmed in this study. Coverage of key metabolic pathway component proteins was determined using the Metabolic Pathway Reconstruction for T. gondii available on the KEGG Pathway site accessed via ToxoDB [].
Paper: The proteome of Toxoplasma gondii: integration with the genome provides novel insights into gene expression and annotation. Dong Xia, et al. Genome Biol. 2008;9(7):R116-R116. PMC2530874, F6
Pathway figure: Metabolic pathway coverage: glycolysis/gluconeogenesis
